Caption: A simplified view of the functional anatomy of the basal ganglia (BG). The main input and output connections and the basic internal circuitry of the BG are shown. Here are represented the direct pathway (panel (a)), the indirect pathway (panel (b)), and the alteration of the balance between the direct and indirect pathways in Parkinson's disease (panel (c)). Blue arrows show the excitatory glutamatergic pathways, red arrows indicate the inhibitory GABAergic pathways, and green arrows mark the dopaminergic pathway. CMA: cingulate motor area; D1: dopamine D1 receptor; D2: dopamine D2 receptor; GPe: external segment of the globus pallidus; GPi: internal segment of the globus pallidus; MC: primary motor cortex; PMC: premotor cortex; SMA: supplementary motor area; SNc: substantia nigra pars compacta; SNr: substantia nigra pars reticulata; STN: subthalamic nucleus; VA/VL: ventral anterior/ventrolateral thalamic nuclei.
Paper: Pathophysiology of Motor Dysfunction in Parkinson's Disease as the Rationale for Drug Treatment and Rehabilitation. Francesca Magrinelli, et al. Parkinsons Dis. 2016;2016:9832839. PMC4913065, F1
Pathway figure: A simplified view of the functional anatomy of the basal ganglia (BG)
